Organism: Homo sapiens

Complexes listed under this subunit:
1. [this subunit] x2 [PDB; PDB:2z5d]

Subunit: UBE2H